Pathway figure: Molecular signaling pathway underlying NETs formation induced by different stimulus
Paper: Targeting neutrophil extracellular traps in severe acute pancreatitis treatment. Jing Hu, et al. Therap Adv Gastroenterol. 2020;13:1756284820974913. PMC7692350, F1
Text mining of the figure suggests these Homo sapiens genes: TLR4, SRC, MPO, GPI
Text mining of the figure suggests these Mus musculus genes: pma, Tlr4, Src, Mpo

Caption: Molecular signaling pathway underlying NETs formation induced by different stimulus. PMA binds to PKC on the cell membrane to activate the Raf-MEK-ERK signaling pathway cascade and NOX, resulting in the production of ROS. ROS act as initiators of the azurosome to liberate NE from the protein complex composed of MPO, NE, and cathepsin G, among other granular proteins. After NE translocation to the nucleus, the core histones are proteolyzed, resulting in decondensation of the chromatin. Calcium ionophores can activate PAD4 directly and induce NETs release without ROS generation. III. After activated by LPS, GPIb on the surface of platelets can bind to CD18 on neutrophils, then activate Src kinase-PI3K-ERK pathway, resulting in proliferation.CD18, β2-integrin; GPIb, glycoprotein Ib; LPS, lipopolysaccharide; MPO, myeloperoxidase; NE, neutrophil elastase; NETs, neutrophil extracellular traps; NOX, NADPH oxidase; PKC, protein kinase C; PMA, phorbol 12-myristate 13-acetate; ROS, reactive oxygen species.
